Organism: Streptococcus pyogenes serotype M1

Sub-pathway: D-glyceraldehyde 3-phosphate and glycerone phosphate from D-tagatose 6-phosphate
Step 1 of 2: Tagatose-6-phosphate kinase, gene lacC (SPy_1921), UniProt Q99Y14, EC 2.7.1.144
  D-tagatofuranose 6-phosphate + ATP = D-tagatofuranose 1,6-bisphosphate + ADP + H(+) [RHEA:12420]
  Evidence for the pathway: by sequence model
Step 2 of 2: Tagatose 1,6-diphosphate aldolase 1, gene lacD1 (SPy_1704), UniProt P63703, EC 4.1.2.40
  D-tagatofuranose 1,6-bisphosphate = D-glyceraldehyde 3-phosphate + dihydroxyacetone phosphate [RHEA:22948]
Step 2 of 2: Tagatose 1,6-diphosphate aldolase 2, gene lacD2 (SPy_1919), UniProt P63705, EC 4.1.2.40
  D-tagatofuranose 1,6-bisphosphate = D-glyceraldehyde 3-phosphate + dihydroxyacetone phosphate [RHEA:22948]

Pathway: D-tagatose 6-phosphate degradation (carbohydrate metabolism) in Streptococcus pyogenes serotype M1.
